# m14 carboxypeptidase
Organism: Homo sapiens
Source: OmniPath, functional category of intercellular communication
Parent category: cell surface peptidase

Members (3):
CPD, CPM, CPO